YY1-MDM2-p53 complex

Organism: Homo sapiens

Subunits
E3 ubiquitin-protein ligase Mdm2 (MDM2, UniProt Q00987), EC 2.3.2.27. E3 ubiquitin-protein ligase that mediates ubiquitination of p53/TP53, leading to its degradation by the proteasome. Inhibits p53/TP53- and p73/TP73-mediated cell cycle arrest and apoptosis by binding its transcriptional activation domain. Also acts as a ubiquitin ligase E3 toward itself and ARRB1. Permits the nuclear export of p53/TP53. Promotes proteasome-dependent ubiquitin-independent degradation of retinoblastoma RB1 protein. Inhibits DAXX-mediated apoptosis by inducing its ubiquitination and degradation. Component of the TRIM28/KAP1-MDM2-p53/TP53 complex involved in stabilizing p53/TP53. Also component of the TRIM28/KAP1-ERBB4-MDM2 complex which links growth factor and DNA damage response pathways. Mediates ubiquitination and subsequent proteasome degradation of DYRK2 in nucleus. Ubiquitinates IGF1R and SNAI1 and promotes them to proteasomal degradation (PubMed:12821780, PubMed:15053880, PubMed:15195100, PubMed:15632057, PubMed:16337594, PubMed:17290220, PubMed:19098711, PubMed:19219073, PubMed:19837670, PubMed:19965871, PubMed:20173098, PubMed:20385133, PubMed:20858735, PubMed:22128911). Ubiquitinates DCX, leading to DCX degradation and reduction of the dendritic spine density of olfactory bulb granule cells (By similarity). Ubiquitinates DLG4, leading to proteasomal degradation of DLG4 which is required for AMPA receptor endocytosis (By similarity).
Cellular tumor antigen p53 (TP53, UniProt P04637). Acts as a tumor suppressor in many tumor types; induces growth arrest or apoptosis depending on the physiological circumstances and cell type. Involved in cell cycle regulation as a trans-activator that acts to negatively regulate cell division by controlling a set of genes required for this process. One of the activated genes is an inhibitor of cyclin-dependent kinases. Apoptosis induction seems to be mediated either by stimulation of BAX and FAS antigen expression, or by repression of Bcl-2 expression. In cooperation with mitochondrial PPIF is involved in activating oxidative stress-induced necrosis; the function is largely independent of transcription. Induces the transcription of long intergenic non-coding RNA p21 (lincRNA-p21) and lincRNA-Mkln1. LincRNA-p21 participates in TP53-dependent transcriptional repression leading to apoptosis and seem to have to effect on cell-cycle regulation. Implicated in Notch signaling cross-over. Prevents CDK7 kinase activity when associated to CAK complex in response to DNA damage, thus stopping cell cycle progression. Isoform 2 enhances the transactivation activity of isoform 1 from some but not all TP53-inducible promoters. Isoform 4 suppresses transactivation activity and impairs growth suppression mediated by isoform 1. Isoform 7 inhibits isoform 1-mediated apoptosis. Regulates the circadian clock by repressing CLOCK-ARNTL/BMAL1-mediated transcriptional activation of PER2 (PubMed:24051492).
Transcriptional repressor protein YY1 (YY1, UniProt P25490). Multifunctional transcription factor that exhibits positive and negative control on a large number of cellular and viral genes by binding to sites overlapping the transcription start site. Binds to the consensus sequence 5'-CCGCCATNTT-3'; some genes have been shown to contain a longer binding motif allowing enhanced binding; the initial CG dinucleotide can be methylated greatly reducing the binding affinity. The effect on transcription regulation is depending upon the context in which it binds and diverse mechanisms of action include direct activation or repression, indirect activation or repression via cofactor recruitment, or activation or repression by disruption of binding sites or conformational DNA changes. Its activity is regulated by transcription factors and cytoplasmic proteins that have been shown to abrogate or completely inhibit YY1-mediated activation or repression. For example, it acts as a repressor in absence of adenovirus E1A protein but as an activator in its presence. Acts synergistically with the SMAD1 and SMAD4 in bone morphogenetic protein (BMP)-mediated cardiac-specific gene expression (PubMed:15329343). Binds to SMAD binding elements (SBEs) (5'-GTCT/AGAC-3') within BMP response element (BMPRE) of cardiac activating regions. May play an important role in development and differentiation. Proposed to recruit the PRC2/EED-EZH2 complex to target genes that are transcriptional repressed. Involved in DNA repair. In vitro, binds to DNA recombination intermediate structures (Holliday junctions).